Curated chemical-gene interactions, Comparative Toxicogenomics Database
Organism: Mus musculus

Effects on cell and tissue processes:
- [diosbulbin B results in increased response to chemical] which results in increased abundance of the compound, in Liver (PMID 32148032)

Compound: Neuraminic Acids (MeSH D009438)
